Renal ion regulation in response to ANG II
Angiotensin II Signal Transduction: An Update on Mechanisms of Physiology and Pathophysiology. Steven J. Forrester, et al. Physiol Rev. 2018 Jul 1;98(3):1627-1738. PMC6335102, F10

Renal ion regulation in response to ANG II. In the thick ascending limb (TAL), ANG II-induced Ca2+ elevation via a c-Src or PLC/PKC/ERK pathway leads to NKCC2 activity which can be inhibited through NO-dependent cGMP elevation. ANG II-dependent IL-1R induction in intra-myeloid cells inhbitis NO secretion. Furthermore, ANG II-induced PDE5 converts cGMP to GMP. In the PCT, AT1R induced PLC and resultant Ca2+ elevation. Ca2+ can induce NHE3 through a JAK2/CaM pathway or a CaMKII/NHERF1/IRBIT pathway leading to NHE3 trafficking to the cell membrane. DCT ANG II signaling leads to WNK-4/SPAK-mediate NCC activation. Furthermore, AT1R stimulated PKC induces Nox and resultant ROS leading to ENaC activation.

Candidate Homo sapiens genes, from OCR of the figure and alias matching: AR, JAK2, NHERF1, DCT, WNK4
